Pathway figure: LncRNA CBR3-AS1 promotes osteosarcoma progression through the network of miR-140-5p/DDX54-NUCKS1-mTOR signaling pathway
Paper: PMC9092395
Candidate Homo sapiens genes, from OCR of the figure and alias matching: CBR3-AS1, DDX54, MTOR
